MNXR180969: R06141

Reaction: 2 N-acetyl-D-glucosamine (MNXM1105935) = Chitin (MNXM46301) + H2O (WATER)
Not balanced or not checked.
Compounds:
- N-acetyl-D-glucosamine (MNXM1105935; chebi:506227), C8H15NO6, charge 0, SMILES CC(=O)N[C@H]1C(O)O[C@H](CO)[C@@H](O)[C@@H]1O
- Chitin (MNXM46301; seedM:cpd11683)
- H2O (WATER; mnx:WATER), H2O, charge 0, SMILES [H]O[H]
EC numbers: 3.2.1.52 (beta-N-acetylhexosaminidase)

The same reaction in each source database:
- ModelSEED rxn35581 (R06141): H2O + Chitin = 2 N-Acetyl-D-glucosamine
